Equation: (2-aminobenzoyl)acetate + octanoyl-CoA + H(+) = 2-heptyl-4(1H)-quinolone + CO2 + CoA + H2O
Participants:
- (2-aminobenzoyl)acetate [2-aminobenzoylacetate]: CHEBI:131446; formula C9H8NO3, charge -1; SMILES Nc1ccccc1C(=O)CC(=O)[O-]
- octanoyl-CoA [octanoyl-CoA(4−)]: CHEBI:57386; formula C29H46N7O17P3S, charge -4; SMILES CCCCCCCC(=O)SCCNC(=O)CCNC(=O)[C@H](O)C(C)(C)COP(=O)([O-])OP(=O)([O-])OC[C@H]1O[C@@H](n2cnc3c(N)ncnc32)[C@H](O)[C@@H]1OP(=O)([O-])[O-]
- H(+) [hydron]: CHEBI:15378; formula H, charge 1; SMILES [H+]
- 2-heptyl-4(1H)-quinolone [2-heptyl-4-quinolone]: CHEBI:62219; formula C16H21NO, charge 0; SMILES CCCCCCCc1cc(=O)c2ccccc2[nH]1
- CO2 [carbon dioxide]: CHEBI:16526; formula CO2, charge 0; SMILES O=C=O
- CoA [coenzyme A(4−)]: CHEBI:57287; formula C21H32N7O16P3S, charge -4; SMILES CC(C)(COP(=O)([O-])OP(=O)([O-])OC[C@H]1O[C@@H](n2cnc3c(N)ncnc32)[C@H](O)[C@@H]1OP(=O)([O-])[O-])[C@@H](O)C(=O)NCCC(=O)NCCS
- H2O [water]: CHEBI:15377; formula H2O, charge 0; SMILES O
Reaction SMILES (left to right): NC1=CC=CC=C1C(=O)CC(=O)[O-].CCCCCCCC(=O)SCCNC(=O)CCNC(=O)[C@H](O)C(C)(C)COP(=O)([O-])OP(=O)([O-])OC[C@H]1O[C@@H](N2C=NC3=C2N=CN=C3N)[C@H](O)[C@@H]1OP(=O)([O-])[O-].[H+]>>CCCCCCCC1=CC(=O)C2=C(C=CC=C2)N1.O=C=O.CC(C)(COP(=O)([O-])OP(=O)([O-])OC[C@H]1O[C@@H](N2C=NC3=C2N=CN=C3N)[C@H](O)[C@@H]1OP(=O)([O-])[O-])[C@@H](O)C(=O)NCCC(=O)NCCS.[H]O[H]
Status: approved, chemically balanced.

Enzymes curated in Swiss-Prot (1 proteins, 1 organisms):
- Pseudomonas aeruginosa (strain ATCC 15692 / DSM 22644 / CIP 104116 / JCM 14847 / LMG 12228 / 1C / PRS 101 / PAO1): pqsC (Q9I4X1; experimental; PMID:24239007, PMID:26811339)

Literature: PMID:26811339, PMID:24239007

Enzyme classification: EC 2.3.1.230, 2-heptyl-4(1H)-quinolone synthase
Cross-references: MetaCyc RXN-17711; KEGG R10589
Comment: Multi-step reaction: RHEA:50400, RHEA:50404 and RHEA:50408.
Rhea entry RHEA:50396.
